DCAF15
Type: protein
Organism: Homo sapiens
Identifier: Q66K64
Protein name: DDB1- and CUL4-associated factor 15

Curated causal relations that act on it:
1. indisulam (chemical) up-regulates the activity of DCAF15 by chemical activation.
  Evidence (PMID 31819272; Homo sapiens, HCT-116 cell): Indisulam promotes an interaction between RBM39 and the DCAF15 E3 ligase substrate receptor, leading to RBM39 ubiquitination and proteasome-mediated degradation.